MNXR203415: reaction in the MetaNetX namespace

Reaction: docosan-1-ol + 2 NADP(+) + CoA = 2 H(+) + docosanoyl-CoA + 2 NADPH
Mass and charge balanced.

The same reaction in each source database:
- Rhea 81731: docosanoyl-CoA + 2 NADPH + 2 H(+) = docosan-1-ol + 2 NADP(+) + CoA
